fumitremorgin C biosynthesis (MetaCyc pathway; reactions matched in BKMS-react)

- tryprostatin B synthase (EC 2.5.1.106): dimethylallyl diphosphate + brevianamide F = diphosphate + tryprostatin B
   note: natural substrates
   ids: MetaCyc RXN-14418; BRENDA BR50540
- 6-hydroxytryprostatin B O-methyltransferase (EC 2.1.1.293): S-adenosyl-L-methionine + 6-hydroxytryprostatin B = S-adenosyl-L-homocysteine + tryprostatin A
   note: natural substrates
   ids: MetaCyc RXN-14927; BRENDA BR50795
- L-tryptophan-[L-tryptophyl-carrier protein] ligase (EC 6.2.1.73): ATP + L-tryptophan + holo-[L-tryptophyl-carrier protein] = AMP + diphosphate + L-tryptophyl-[L-tryptophyl-carrier protein]
   note: natural substrates, protein
   ids: MetaCyc RXN-17146; BRENDA BR53320
- tryprostatin B 6-hydroxylase (EC 1.14.14.118): tryprostatin B + reduced [NADPH-hemoprotein reductase] + dioxygen = 6-hydroxytryprostatin B + oxidized [NADPH-hemoprotein reductase] + H2O
   note: natural substrates, generic, protein
   ids: MetaCyc RXN-14413
- fumitremorgin C synthase (EC 1.14.19.71): tryprostatin A + reduced [NADPH-hemoprotein reductase] + dioxygen = fumitremorgin C + oxidized [NADPH-hemoprotein reductase] + H2O
   note: natural substrates, generic, protein
   ids: MetaCyc RXN-14415
- fumitremorgin C synthase (EC 1.14.19.71): tryprostatin B + reduced [NADPH-hemoprotein reductase] + dioxygen = demethoxyfumitremorgin C + oxidized [NADPH-hemoprotein reductase] + H2O
   note: natural substrates, generic, protein
   ids: MetaCyc RXN-14416
- L-proline-[L-prolyl-carrier protein] ligase (EC 6.2.1.53): L-proline + holo-[L-prolyl-carrier protein] + ATP = L-prolyl-[peptidyl-carrier protein] + AMP + diphosphate
   note: natural substrates, protein
   ids: MetaCyc RXN-19068
-  (EC 6.3.3): L-prolyl-[peptidyl-carrier protein] + L-tryptophyl-[L-tryptophyl-carrier protein] = brevianamide F + holo-[L-prolyl-carrier protein] + holo-[L-tryptophyl-carrier protein] + H+
   note: natural substrates, protein
   ids: MetaCyc RXN-15642
- no enzyme assigned: demethoxyfumitremorgin C = fumitremorgin C
   note: natural substrates
   ids: MetaCyc RXN-15644
Gene names in square brackets are Swiss-Prot proteins with that EC number.